DNA Damage Recognition in GG-NER
Signed pathway graph from Reactome. Organism: Homo sapiens.

- XPC:HR23B complex is a complex of UniProt:Q01831 XPC, RAD23B
- XPC:HR23B complex activates or gives rise to (+) XPC:HR23B:damaged DNA complex

Genes (2): RAD23B, XPC